PRM2 (SGD:S000001299)
Organism: Saccharomyces cerevisiae S288C
Type: Gene Ontology causal activity model

Annotated activities:
- PRM2 has no recorded molecular function [no data found: GO_REF:0000015]
- PRM2 acts in karyogamy involved in conjugation with cellular fusion [mutant phenotype: PMID 17101777]
Other statements:
- PRM2 has no recorded location [no data found: GO_REF:0000015]